Curated chemical-gene interactions, Comparative Toxicogenomics Database (part 11 of 110)
Organism: Homo sapiens

- [NOG protein co-treated with Panobinostat co-treated with the compound co-treated with 4-(5-benzo(1,3)dioxol-5-yl-4-pyridin-2-yl-1H-imidazol-2-yl)benzamide] results in increased expression of BSPRY mRNA (PMID 27188386)
- [NOG protein co-treated with Valproic Acid co-treated with the compound co-treated with 4-(5-benzo(1,3)dioxol-5-yl-4-pyridin-2-yl-1H-imidazol-2-yl)benzamide] results in increased expression of BSPRY mRNA (PMID 27188386)
- [NOG protein co-treated with mercuric bromide co-treated with the compound co-treated with 4-(5-benzo(1,3)dioxol-5-yl-4-pyridin-2-yl-1H-imidazol-2-yl)benzamide] results in decreased expression of BST2 mRNA (PMID 27188386)
- [NOG protein co-treated with Phenylmercuric Acetate co-treated with the compound co-treated with 4-(5-benzo(1,3)dioxol-5-yl-4-pyridin-2-yl-1H-imidazol-2-yl)benzamide] results in decreased expression of BST2 mRNA (PMID 27188386)
- [NOG protein co-treated with Valproic Acid co-treated with the compound co-treated with 4-(5-benzo(1,3)dioxol-5-yl-4-pyridin-2-yl-1H-imidazol-2-yl)benzamide] results in decreased expression of BTBD17 mRNA (PMID 27188386)
- [NOG protein co-treated with Phenylmercuric Acetate co-treated with the compound co-treated with 4-(5-benzo(1,3)dioxol-5-yl-4-pyridin-2-yl-1H-imidazol-2-yl)benzamide] results in decreased expression of BTBD8 mRNA (PMID 27188386)
- [NOG protein co-treated with trichostatin A co-treated with the compound co-treated with 4-(5-benzo(1,3)dioxol-5-yl-4-pyridin-2-yl-1H-imidazol-2-yl)benzamide] results in decreased expression of BTBD8 mRNA (PMID 27188386)
- [NOG protein co-treated with Valproic Acid co-treated with the compound co-treated with 4-(5-benzo(1,3)dioxol-5-yl-4-pyridin-2-yl-1H-imidazol-2-yl)benzamide] results in decreased expression of BTBD8 mRNA (PMID 27188386)
- [NOG protein co-treated with Phenylmercuric Acetate co-treated with the compound co-treated with 4-(5-benzo(1,3)dioxol-5-yl-4-pyridin-2-yl-1H-imidazol-2-yl)benzamide] results in decreased expression of BTG1 mRNA (PMID 27188386)
- [NOG protein co-treated with mercuric bromide co-treated with the compound co-treated with 4-(5-benzo(1,3)dioxol-5-yl-4-pyridin-2-yl-1H-imidazol-2-yl)benzamide] results in increased expression of BTG2 mRNA (PMID 27188386)
- [NOG protein co-treated with p-Chloromercuribenzoic Acid co-treated with the compound co-treated with 4-(5-benzo(1,3)dioxol-5-yl-4-pyridin-2-yl-1H-imidazol-2-yl)benzamide] results in increased expression of BTG2 mRNA (PMID 27188386)
- [NOG protein co-treated with Phenylmercuric Acetate co-treated with the compound co-treated with 4-(5-benzo(1,3)dioxol-5-yl-4-pyridin-2-yl-1H-imidazol-2-yl)benzamide] results in increased expression of BTG2 mRNA (PMID 27188386)
- [NOG protein co-treated with p-Chloromercuribenzoic Acid co-treated with the compound co-treated with 4-(5-benzo(1,3)dioxol-5-yl-4-pyridin-2-yl-1H-imidazol-2-yl)benzamide] results in increased expression of BTG3 mRNA (PMID 27188386)
- [NOG protein co-treated with Phenylmercuric Acetate co-treated with the compound co-treated with 4-(5-benzo(1,3)dioxol-5-yl-4-pyridin-2-yl-1H-imidazol-2-yl)benzamide] results in increased expression of BTG3 mRNA (PMID 27188386)
- [NOG protein co-treated with Valproic Acid co-treated with the compound co-treated with 4-(5-benzo(1,3)dioxol-5-yl-4-pyridin-2-yl-1H-imidazol-2-yl)benzamide] results in increased expression of BTG3 mRNA (PMID 27188386)
- [NOG protein co-treated with p-Chloromercuribenzoic Acid co-treated with the compound co-treated with 4-(5-benzo(1,3)dioxol-5-yl-4-pyridin-2-yl-1H-imidazol-2-yl)benzamide] results in decreased expression of BTN3A1 mRNA (PMID 27188386)
- [NOG protein co-treated with Phenylmercuric Acetate co-treated with the compound co-treated with 4-(5-benzo(1,3)dioxol-5-yl-4-pyridin-2-yl-1H-imidazol-2-yl)benzamide] results in decreased expression of BTN3A1 mRNA (PMID 27188386)
- [NOG protein co-treated with Phenylmercuric Acetate co-treated with the compound co-treated with 4-(5-benzo(1,3)dioxol-5-yl-4-pyridin-2-yl-1H-imidazol-2-yl)benzamide] results in decreased expression of BUB3 mRNA (PMID 27188386)
- [NOG protein co-treated with Valproic Acid co-treated with the compound co-treated with 4-(5-benzo(1,3)dioxol-5-yl-4-pyridin-2-yl-1H-imidazol-2-yl)benzamide] results in decreased expression of C10ORF143 mRNA (PMID 27188386)
- [NOG protein co-treated with Vorinostat co-treated with the compound co-treated with 4-(5-benzo(1,3)dioxol-5-yl-4-pyridin-2-yl-1H-imidazol-2-yl)benzamide] results in decreased expression of C10ORF95 mRNA (PMID 27188386)
- [NOG protein co-treated with mercuric bromide co-treated with the compound co-treated with 4-(5-benzo(1,3)dioxol-5-yl-4-pyridin-2-yl-1H-imidazol-2-yl)benzamide] results in increased expression of C11ORF52 mRNA (PMID 27188386)
- [NOG protein co-treated with Panobinostat co-treated with the compound co-treated with 4-(5-benzo(1,3)dioxol-5-yl-4-pyridin-2-yl-1H-imidazol-2-yl)benzamide] results in increased expression of C11ORF52 mRNA (PMID 27188386)
- [NOG protein co-treated with p-Chloromercuribenzoic Acid co-treated with the compound co-treated with 4-(5-benzo(1,3)dioxol-5-yl-4-pyridin-2-yl-1H-imidazol-2-yl)benzamide] results in increased expression of C11ORF52 mRNA (PMID 27188386)
- [NOG protein co-treated with Phenylmercuric Acetate co-treated with the compound co-treated with 4-(5-benzo(1,3)dioxol-5-yl-4-pyridin-2-yl-1H-imidazol-2-yl)benzamide] results in increased expression of C11ORF52 mRNA (PMID 27188386)
- [NOG protein co-treated with trichostatin A co-treated with the compound co-treated with 4-(5-benzo(1,3)dioxol-5-yl-4-pyridin-2-yl-1H-imidazol-2-yl)benzamide] results in increased expression of C11ORF52 mRNA (PMID 27188386)
- [NOG protein co-treated with Valproic Acid co-treated with the compound co-treated with 4-(5-benzo(1,3)dioxol-5-yl-4-pyridin-2-yl-1H-imidazol-2-yl)benzamide] results in increased expression of C11ORF52 mRNA (PMID 27188386)
- [NOG protein co-treated with entinostat co-treated with the compound co-treated with 4-(5-benzo(1,3)dioxol-5-yl-4-pyridin-2-yl-1H-imidazol-2-yl)benzamide] results in increased expression of C11ORF87 mRNA (PMID 27188386)
- [NOG protein co-treated with Valproic Acid co-treated with the compound co-treated with 4-(5-benzo(1,3)dioxol-5-yl-4-pyridin-2-yl-1H-imidazol-2-yl)benzamide] results in increased expression of C11ORF87 mRNA (PMID 27188386)
- [NOG protein co-treated with belinostat co-treated with the compound co-treated with 4-(5-benzo(1,3)dioxol-5-yl-4-pyridin-2-yl-1H-imidazol-2-yl)benzamide] results in increased expression of C11ORF96 mRNA (PMID 27188386)
- [NOG protein co-treated with entinostat co-treated with the compound co-treated with 4-(5-benzo(1,3)dioxol-5-yl-4-pyridin-2-yl-1H-imidazol-2-yl)benzamide] results in increased expression of C11ORF96 mRNA (PMID 27188386)
- [NOG protein co-treated with mercuric bromide co-treated with the compound co-treated with 4-(5-benzo(1,3)dioxol-5-yl-4-pyridin-2-yl-1H-imidazol-2-yl)benzamide] results in decreased expression of C11ORF96 mRNA (PMID 27188386)
- [NOG protein co-treated with Panobinostat co-treated with the compound co-treated with 4-(5-benzo(1,3)dioxol-5-yl-4-pyridin-2-yl-1H-imidazol-2-yl)benzamide] results in increased expression of C11ORF96 mRNA (PMID 27188386)
- [NOG protein co-treated with Phenylmercuric Acetate co-treated with the compound co-treated with 4-(5-benzo(1,3)dioxol-5-yl-4-pyridin-2-yl-1H-imidazol-2-yl)benzamide] results in decreased expression of C11ORF96 mRNA (PMID 27188386)
- [NOG protein co-treated with trichostatin A co-treated with the compound co-treated with 4-(5-benzo(1,3)dioxol-5-yl-4-pyridin-2-yl-1H-imidazol-2-yl)benzamide] results in increased expression of C11ORF96 mRNA (PMID 27188386)
- [NOG protein co-treated with Valproic Acid co-treated with the compound co-treated with 4-(5-benzo(1,3)dioxol-5-yl-4-pyridin-2-yl-1H-imidazol-2-yl)benzamide] results in increased expression of C11ORF96 mRNA (PMID 27188386)
- [NOG protein co-treated with Vorinostat co-treated with the compound co-treated with 4-(5-benzo(1,3)dioxol-5-yl-4-pyridin-2-yl-1H-imidazol-2-yl)benzamide] results in increased expression of C11ORF96 mRNA (PMID 27188386)
- [NOG protein co-treated with entinostat co-treated with the compound co-treated with 4-(5-benzo(1,3)dioxol-5-yl-4-pyridin-2-yl-1H-imidazol-2-yl)benzamide] results in increased expression of C12ORF56 mRNA (PMID 27188386)
- [NOG protein co-treated with Panobinostat co-treated with the compound co-treated with 4-(5-benzo(1,3)dioxol-5-yl-4-pyridin-2-yl-1H-imidazol-2-yl)benzamide] results in increased expression of C12ORF56 mRNA (PMID 27188386)
- [NOG protein co-treated with trichostatin A co-treated with the compound co-treated with 4-(5-benzo(1,3)dioxol-5-yl-4-pyridin-2-yl-1H-imidazol-2-yl)benzamide] results in increased expression of C12ORF56 mRNA (PMID 27188386)
- [NOG protein co-treated with Valproic Acid co-treated with the compound co-treated with 4-(5-benzo(1,3)dioxol-5-yl-4-pyridin-2-yl-1H-imidazol-2-yl)benzamide] results in increased expression of C12ORF56 mRNA (PMID 27188386)
- [NOG protein co-treated with trichostatin A co-treated with the compound co-treated with 4-(5-benzo(1,3)dioxol-5-yl-4-pyridin-2-yl-1H-imidazol-2-yl)benzamide] results in decreased expression of C12ORF57 mRNA (PMID 27188386)
- [NOG protein co-treated with Valproic Acid co-treated with the compound co-treated with 4-(5-benzo(1,3)dioxol-5-yl-4-pyridin-2-yl-1H-imidazol-2-yl)benzamide] results in decreased expression of C12ORF57 mRNA (PMID 27188386)
- [NOG protein co-treated with trichostatin A co-treated with the compound co-treated with 4-(5-benzo(1,3)dioxol-5-yl-4-pyridin-2-yl-1H-imidazol-2-yl)benzamide] results in decreased expression of C12ORF60 mRNA (PMID 27188386)
- [NOG protein co-treated with Phenylmercuric Acetate co-treated with the compound co-treated with 4-(5-benzo(1,3)dioxol-5-yl-4-pyridin-2-yl-1H-imidazol-2-yl)benzamide] results in increased expression of C12ORF75 mRNA (PMID 27188386)
- [NOG protein co-treated with trichostatin A co-treated with the compound co-treated with 4-(5-benzo(1,3)dioxol-5-yl-4-pyridin-2-yl-1H-imidazol-2-yl)benzamide] results in decreased expression of C12ORF75 mRNA (PMID 27188386)
- [NOG protein co-treated with entinostat co-treated with the compound co-treated with 4-(5-benzo(1,3)dioxol-5-yl-4-pyridin-2-yl-1H-imidazol-2-yl)benzamide] results in decreased expression of C12ORF76 mRNA (PMID 27188386)
- [NOG protein co-treated with trichostatin A co-treated with the compound co-treated with 4-(5-benzo(1,3)dioxol-5-yl-4-pyridin-2-yl-1H-imidazol-2-yl)benzamide] results in decreased expression of C12ORF76 mRNA (PMID 27188386)
- [NOG protein co-treated with Valproic Acid co-treated with the compound co-treated with 4-(5-benzo(1,3)dioxol-5-yl-4-pyridin-2-yl-1H-imidazol-2-yl)benzamide] results in decreased expression of C12ORF76 mRNA (PMID 27188386)
- [NOG protein co-treated with entinostat co-treated with the compound co-treated with 4-(5-benzo(1,3)dioxol-5-yl-4-pyridin-2-yl-1H-imidazol-2-yl)benzamide] results in increased expression of C14ORF132 mRNA (PMID 27188386)
- [NOG protein co-treated with Phenylmercuric Acetate co-treated with the compound co-treated with 4-(5-benzo(1,3)dioxol-5-yl-4-pyridin-2-yl-1H-imidazol-2-yl)benzamide] results in decreased expression of C14ORF132 mRNA (PMID 27188386)
- [NOG protein co-treated with trichostatin A co-treated with the compound co-treated with 4-(5-benzo(1,3)dioxol-5-yl-4-pyridin-2-yl-1H-imidazol-2-yl)benzamide] results in increased expression of C14ORF132 mRNA (PMID 27188386)
- [NOG protein co-treated with Vorinostat co-treated with the compound co-treated with 4-(5-benzo(1,3)dioxol-5-yl-4-pyridin-2-yl-1H-imidazol-2-yl)benzamide] results in increased expression of C14ORF132 mRNA (PMID 27188386)
- [NOG protein co-treated with belinostat co-treated with the compound co-treated with 4-(5-benzo(1,3)dioxol-5-yl-4-pyridin-2-yl-1H-imidazol-2-yl)benzamide] results in decreased expression of C14ORF39 mRNA (PMID 27188386)
- [NOG protein co-treated with entinostat co-treated with the compound co-treated with 4-(5-benzo(1,3)dioxol-5-yl-4-pyridin-2-yl-1H-imidazol-2-yl)benzamide] results in decreased expression of C14ORF39 mRNA (PMID 27188386)
- [NOG protein co-treated with Panobinostat co-treated with the compound co-treated with 4-(5-benzo(1,3)dioxol-5-yl-4-pyridin-2-yl-1H-imidazol-2-yl)benzamide] results in decreased expression of C14ORF39 mRNA (PMID 27188386)
- [NOG protein co-treated with Valproic Acid co-treated with the compound co-treated with 4-(5-benzo(1,3)dioxol-5-yl-4-pyridin-2-yl-1H-imidazol-2-yl)benzamide] results in decreased expression of C14ORF39 mRNA (PMID 27188386)
- [NOG protein co-treated with Phenylmercuric Acetate co-treated with the compound co-treated with 4-(5-benzo(1,3)dioxol-5-yl-4-pyridin-2-yl-1H-imidazol-2-yl)benzamide] results in decreased expression of C14ORF93 mRNA (PMID 27188386)
- [NOG protein co-treated with trichostatin A co-treated with the compound co-treated with 4-(5-benzo(1,3)dioxol-5-yl-4-pyridin-2-yl-1H-imidazol-2-yl)benzamide] results in decreased expression of C15ORF61 mRNA (PMID 27188386)
- [NOG protein co-treated with Panobinostat co-treated with the compound co-treated with 4-(5-benzo(1,3)dioxol-5-yl-4-pyridin-2-yl-1H-imidazol-2-yl)benzamide] results in decreased expression of C16ORF87 mRNA (PMID 27188386)
- [NOG protein co-treated with Phenylmercuric Acetate co-treated with the compound co-treated with 4-(5-benzo(1,3)dioxol-5-yl-4-pyridin-2-yl-1H-imidazol-2-yl)benzamide] results in decreased expression of C16ORF87 mRNA (PMID 27188386)
- [NOG protein co-treated with trichostatin A co-treated with the compound co-treated with 4-(5-benzo(1,3)dioxol-5-yl-4-pyridin-2-yl-1H-imidazol-2-yl)benzamide] results in decreased expression of C16ORF87 mRNA (PMID 27188386)
- [NOG protein co-treated with Valproic Acid co-treated with the compound co-treated with 4-(5-benzo(1,3)dioxol-5-yl-4-pyridin-2-yl-1H-imidazol-2-yl)benzamide] results in decreased expression of C16ORF87 mRNA (PMID 27188386)
- [NOG protein co-treated with entinostat co-treated with the compound co-treated with 4-(5-benzo(1,3)dioxol-5-yl-4-pyridin-2-yl-1H-imidazol-2-yl)benzamide] results in increased expression of C16ORF89 mRNA (PMID 27188386)
- [NOG protein co-treated with trichostatin A co-treated with the compound co-treated with 4-(5-benzo(1,3)dioxol-5-yl-4-pyridin-2-yl-1H-imidazol-2-yl)benzamide] results in decreased expression of C17ORF100 mRNA (PMID 27188386)
- [NOG protein co-treated with Valproic Acid co-treated with the compound co-treated with 4-(5-benzo(1,3)dioxol-5-yl-4-pyridin-2-yl-1H-imidazol-2-yl)benzamide] results in decreased expression of C17ORF100 mRNA (PMID 27188386)
- [NOG protein co-treated with belinostat co-treated with the compound co-treated with 4-(5-benzo(1,3)dioxol-5-yl-4-pyridin-2-yl-1H-imidazol-2-yl)benzamide] results in increased expression of C19ORF33 mRNA (PMID 27188386)
- [NOG protein co-treated with entinostat co-treated with the compound co-treated with 4-(5-benzo(1,3)dioxol-5-yl-4-pyridin-2-yl-1H-imidazol-2-yl)benzamide] results in increased expression of C19ORF33 mRNA (PMID 27188386)
- [NOG protein co-treated with Panobinostat co-treated with the compound co-treated with 4-(5-benzo(1,3)dioxol-5-yl-4-pyridin-2-yl-1H-imidazol-2-yl)benzamide] results in increased expression of C19ORF33 mRNA (PMID 27188386)
- [NOG protein co-treated with Phenylmercuric Acetate co-treated with the compound co-treated with 4-(5-benzo(1,3)dioxol-5-yl-4-pyridin-2-yl-1H-imidazol-2-yl)benzamide] results in increased expression of C19ORF33 mRNA (PMID 27188386)
- [NOG protein co-treated with Phenylmercuric Acetate co-treated with the compound co-treated with 4-(5-benzo(1,3)dioxol-5-yl-4-pyridin-2-yl-1H-imidazol-2-yl)benzamide] results in increased expression of C19ORF47 mRNA (PMID 27188386)
- [NOG protein co-treated with Panobinostat co-treated with the compound co-treated with 4-(5-benzo(1,3)dioxol-5-yl-4-pyridin-2-yl-1H-imidazol-2-yl)benzamide] results in increased expression of C1GALT1 mRNA (PMID 27188386)
- [NOG protein co-treated with Phenylmercuric Acetate co-treated with the compound co-treated with 4-(5-benzo(1,3)dioxol-5-yl-4-pyridin-2-yl-1H-imidazol-2-yl)benzamide] results in increased expression of C1GALT1 mRNA (PMID 27188386)
- [NOG protein co-treated with Valproic Acid co-treated with the compound co-treated with 4-(5-benzo(1,3)dioxol-5-yl-4-pyridin-2-yl-1H-imidazol-2-yl)benzamide] results in increased expression of C1GALT1 mRNA (PMID 27188386)
- [NOG protein co-treated with Valproic Acid co-treated with the compound co-treated with 4-(5-benzo(1,3)dioxol-5-yl-4-pyridin-2-yl-1H-imidazol-2-yl)benzamide] results in decreased expression of C1GALT1C1 mRNA (PMID 27188386)
- [NOG protein co-treated with Phenylmercuric Acetate co-treated with the compound co-treated with 4-(5-benzo(1,3)dioxol-5-yl-4-pyridin-2-yl-1H-imidazol-2-yl)benzamide] results in decreased expression of C1ORF115 mRNA (PMID 27188386)
- [NOG protein co-treated with Phenylmercuric Acetate co-treated with the compound co-treated with 4-(5-benzo(1,3)dioxol-5-yl-4-pyridin-2-yl-1H-imidazol-2-yl)benzamide] results in decreased expression of C1ORF21 mRNA (PMID 27188386)
- [NOG protein co-treated with trichostatin A co-treated with the compound co-treated with 4-(5-benzo(1,3)dioxol-5-yl-4-pyridin-2-yl-1H-imidazol-2-yl)benzamide] results in decreased expression of C1ORF21 mRNA (PMID 27188386)
- [NOG protein co-treated with Valproic Acid co-treated with the compound co-treated with 4-(5-benzo(1,3)dioxol-5-yl-4-pyridin-2-yl-1H-imidazol-2-yl)benzamide] results in decreased expression of C1ORF21 mRNA (PMID 27188386)
- [NOG protein co-treated with mercuric bromide co-treated with the compound co-treated with 4-(5-benzo(1,3)dioxol-5-yl-4-pyridin-2-yl-1H-imidazol-2-yl)benzamide] results in increased expression of C1ORF210 mRNA (PMID 27188386)
- [NOG protein co-treated with Phenylmercuric Acetate co-treated with the compound co-treated with 4-(5-benzo(1,3)dioxol-5-yl-4-pyridin-2-yl-1H-imidazol-2-yl)benzamide] results in increased expression of C1ORF210 mRNA (PMID 27188386)
- [NOG protein co-treated with mercuric bromide co-treated with the compound co-treated with 4-(5-benzo(1,3)dioxol-5-yl-4-pyridin-2-yl-1H-imidazol-2-yl)benzamide] results in decreased expression of C1ORF226 mRNA (PMID 27188386)
- [NOG protein co-treated with Phenylmercuric Acetate co-treated with the compound co-treated with 4-(5-benzo(1,3)dioxol-5-yl-4-pyridin-2-yl-1H-imidazol-2-yl)benzamide] results in decreased expression of C1ORF226 mRNA (PMID 27188386)
- [NOG protein co-treated with trichostatin A co-treated with the compound co-treated with 4-(5-benzo(1,3)dioxol-5-yl-4-pyridin-2-yl-1H-imidazol-2-yl)benzamide] results in decreased expression of C1ORF226 mRNA (PMID 27188386)
- [NOG protein co-treated with Vorinostat co-treated with the compound co-treated with 4-(5-benzo(1,3)dioxol-5-yl-4-pyridin-2-yl-1H-imidazol-2-yl)benzamide] results in decreased expression of C1ORF226 mRNA (PMID 27188386)
- [NOG protein co-treated with entinostat co-treated with the compound co-treated with 4-(5-benzo(1,3)dioxol-5-yl-4-pyridin-2-yl-1H-imidazol-2-yl)benzamide] results in decreased expression of C1ORF53 mRNA (PMID 27188386)
- [NOG protein co-treated with Mercuric Chloride co-treated with the compound co-treated with 4-(5-benzo(1,3)dioxol-5-yl-4-pyridin-2-yl-1H-imidazol-2-yl)benzamide] results in increased expression of C1ORF53 mRNA (PMID 27188386)
- [NOG protein co-treated with Panobinostat co-treated with the compound co-treated with 4-(5-benzo(1,3)dioxol-5-yl-4-pyridin-2-yl-1H-imidazol-2-yl)benzamide] results in decreased expression of C1ORF53 mRNA (PMID 27188386)
- [NOG protein co-treated with trichostatin A co-treated with the compound co-treated with 4-(5-benzo(1,3)dioxol-5-yl-4-pyridin-2-yl-1H-imidazol-2-yl)benzamide] results in decreased expression of C1ORF53 mRNA (PMID 27188386)
- [NOG protein co-treated with Valproic Acid co-treated with the compound co-treated with 4-(5-benzo(1,3)dioxol-5-yl-4-pyridin-2-yl-1H-imidazol-2-yl)benzamide] results in decreased expression of C1ORF53 mRNA (PMID 27188386)
- [NOG protein co-treated with Valproic Acid co-treated with the compound co-treated with 4-(5-benzo(1,3)dioxol-5-yl-4-pyridin-2-yl-1H-imidazol-2-yl)benzamide] results in decreased expression of C1ORF54 mRNA (PMID 27188386)
- [NOG protein co-treated with Valproic Acid co-treated with the compound co-treated with 4-(5-benzo(1,3)dioxol-5-yl-4-pyridin-2-yl-1H-imidazol-2-yl)benzamide] results in decreased expression of C1ORF56 mRNA (PMID 27188386)
- [NOG protein co-treated with entinostat co-treated with the compound co-treated with 4-(5-benzo(1,3)dioxol-5-yl-4-pyridin-2-yl-1H-imidazol-2-yl)benzamide] results in increased expression of C1ORF94 mRNA (PMID 27188386)
- [NOG protein co-treated with Phenylmercuric Acetate co-treated with the compound co-treated with 4-(5-benzo(1,3)dioxol-5-yl-4-pyridin-2-yl-1H-imidazol-2-yl)benzamide] results in increased expression of C1ORF94 mRNA (PMID 27188386)
- [NOG protein co-treated with Valproic Acid co-treated with the compound co-treated with 4-(5-benzo(1,3)dioxol-5-yl-4-pyridin-2-yl-1H-imidazol-2-yl)benzamide] results in decreased expression of C1QTNF12 mRNA (PMID 27188386)
- [NOG protein co-treated with entinostat co-treated with the compound co-treated with 4-(5-benzo(1,3)dioxol-5-yl-4-pyridin-2-yl-1H-imidazol-2-yl)benzamide] results in increased expression of C1QTNF2 mRNA (PMID 27188386)
- [NOG protein co-treated with Panobinostat co-treated with the compound co-treated with 4-(5-benzo(1,3)dioxol-5-yl-4-pyridin-2-yl-1H-imidazol-2-yl)benzamide] results in decreased expression of C1QTNF4 mRNA (PMID 27188386)
- [NOG protein co-treated with Phenylmercuric Acetate co-treated with the compound co-treated with 4-(5-benzo(1,3)dioxol-5-yl-4-pyridin-2-yl-1H-imidazol-2-yl)benzamide] results in decreased expression of C1QTNF4 mRNA (PMID 27188386)
- [NOG protein co-treated with trichostatin A co-treated with the compound co-treated with 4-(5-benzo(1,3)dioxol-5-yl-4-pyridin-2-yl-1H-imidazol-2-yl)benzamide] results in decreased expression of C1QTNF4 mRNA (PMID 27188386)
- [NOG protein co-treated with Valproic Acid co-treated with the compound co-treated with 4-(5-benzo(1,3)dioxol-5-yl-4-pyridin-2-yl-1H-imidazol-2-yl)benzamide] results in decreased expression of C1QTNF4 mRNA (PMID 27188386)
- [NOG protein co-treated with mercuric bromide co-treated with the compound co-treated with 4-(5-benzo(1,3)dioxol-5-yl-4-pyridin-2-yl-1H-imidazol-2-yl)benzamide] results in increased expression of C1S mRNA (PMID 27188386)
- [NOG protein co-treated with p-Chloromercuribenzoic Acid co-treated with the compound co-treated with 4-(5-benzo(1,3)dioxol-5-yl-4-pyridin-2-yl-1H-imidazol-2-yl)benzamide] results in increased expression of C1S mRNA (PMID 27188386)
- [NOG protein co-treated with Phenylmercuric Acetate co-treated with the compound co-treated with 4-(5-benzo(1,3)dioxol-5-yl-4-pyridin-2-yl-1H-imidazol-2-yl)benzamide] results in increased expression of C1S mRNA (PMID 27188386)
- [NOG protein co-treated with entinostat co-treated with the compound co-treated with 4-(5-benzo(1,3)dioxol-5-yl-4-pyridin-2-yl-1H-imidazol-2-yl)benzamide] results in decreased expression of C21ORF58 mRNA (PMID 27188386)
- [NOG protein co-treated with Valproic Acid co-treated with the compound co-treated with 4-(5-benzo(1,3)dioxol-5-yl-4-pyridin-2-yl-1H-imidazol-2-yl)benzamide] results in decreased expression of C21ORF58 mRNA (PMID 27188386)
- [NOG protein co-treated with p-Chloromercuribenzoic Acid co-treated with the compound co-treated with 4-(5-benzo(1,3)dioxol-5-yl-4-pyridin-2-yl-1H-imidazol-2-yl)benzamide] results in decreased expression of C22ORF39 mRNA (PMID 27188386)
- [NOG protein co-treated with Phenylmercuric Acetate co-treated with the compound co-treated with 4-(5-benzo(1,3)dioxol-5-yl-4-pyridin-2-yl-1H-imidazol-2-yl)benzamide] results in decreased expression of C22ORF39 mRNA (PMID 27188386)
- [NOG protein co-treated with trichostatin A co-treated with the compound co-treated with 4-(5-benzo(1,3)dioxol-5-yl-4-pyridin-2-yl-1H-imidazol-2-yl)benzamide] results in decreased expression of C22ORF39 mRNA (PMID 27188386)
- [NOG protein co-treated with Valproic Acid co-treated with the compound co-treated with 4-(5-benzo(1,3)dioxol-5-yl-4-pyridin-2-yl-1H-imidazol-2-yl)benzamide] results in decreased expression of C22ORF39 mRNA (PMID 27188386)
- [NOG protein co-treated with Panobinostat co-treated with the compound co-treated with 4-(5-benzo(1,3)dioxol-5-yl-4-pyridin-2-yl-1H-imidazol-2-yl)benzamide] results in decreased expression of C2CD2 mRNA (PMID 27188386)
- [NOG protein co-treated with Phenylmercuric Acetate co-treated with the compound co-treated with 4-(5-benzo(1,3)dioxol-5-yl-4-pyridin-2-yl-1H-imidazol-2-yl)benzamide] results in decreased expression of C2CD2 mRNA (PMID 27188386)
- [NOG protein co-treated with trichostatin A co-treated with the compound co-treated with 4-(5-benzo(1,3)dioxol-5-yl-4-pyridin-2-yl-1H-imidazol-2-yl)benzamide] results in decreased expression of C2CD2 mRNA (PMID 27188386)
- [NOG protein co-treated with Valproic Acid co-treated with the compound co-treated with 4-(5-benzo(1,3)dioxol-5-yl-4-pyridin-2-yl-1H-imidazol-2-yl)benzamide] results in decreased expression of C2CD2 mRNA (PMID 27188386)
- [NOG protein co-treated with Phenylmercuric Acetate co-treated with the compound co-treated with 4-(5-benzo(1,3)dioxol-5-yl-4-pyridin-2-yl-1H-imidazol-2-yl)benzamide] results in decreased expression of C2CD4C mRNA (PMID 27188386)
- [NOG protein co-treated with Phenylmercuric Acetate co-treated with the compound co-treated with 4-(5-benzo(1,3)dioxol-5-yl-4-pyridin-2-yl-1H-imidazol-2-yl)benzamide] results in decreased expression of C2ORF15 mRNA (PMID 27188386)
- [NOG protein co-treated with entinostat co-treated with the compound co-treated with 4-(5-benzo(1,3)dioxol-5-yl-4-pyridin-2-yl-1H-imidazol-2-yl)benzamide] results in decreased expression of C2ORF49 mRNA (PMID 27188386)
- [NOG protein co-treated with Phenylmercuric Acetate co-treated with the compound co-treated with 4-(5-benzo(1,3)dioxol-5-yl-4-pyridin-2-yl-1H-imidazol-2-yl)benzamide] results in decreased expression of C2ORF49 mRNA (PMID 27188386)
- [NOG protein co-treated with Valproic Acid co-treated with the compound co-treated with 4-(5-benzo(1,3)dioxol-5-yl-4-pyridin-2-yl-1H-imidazol-2-yl)benzamide] results in increased expression of C2ORF49 mRNA (PMID 27188386)
- [NOG protein co-treated with entinostat co-treated with the compound co-treated with 4-(5-benzo(1,3)dioxol-5-yl-4-pyridin-2-yl-1H-imidazol-2-yl)benzamide] results in decreased expression of C2ORF68 mRNA (PMID 27188386)
- [NOG protein co-treated with mercuric bromide co-treated with the compound co-treated with 4-(5-benzo(1,3)dioxol-5-yl-4-pyridin-2-yl-1H-imidazol-2-yl)benzamide] results in decreased expression of C2ORF68 mRNA (PMID 27188386)
- [NOG protein co-treated with Panobinostat co-treated with the compound co-treated with 4-(5-benzo(1,3)dioxol-5-yl-4-pyridin-2-yl-1H-imidazol-2-yl)benzamide] results in decreased expression of C2ORF68 mRNA (PMID 27188386)
- [NOG protein co-treated with p-Chloromercuribenzoic Acid co-treated with the compound co-treated with 4-(5-benzo(1,3)dioxol-5-yl-4-pyridin-2-yl-1H-imidazol-2-yl)benzamide] results in decreased expression of C2ORF68 mRNA (PMID 27188386)
- [NOG protein co-treated with Phenylmercuric Acetate co-treated with the compound co-treated with 4-(5-benzo(1,3)dioxol-5-yl-4-pyridin-2-yl-1H-imidazol-2-yl)benzamide] results in decreased expression of C2ORF68 mRNA (PMID 27188386)
- [NOG protein co-treated with trichostatin A co-treated with the compound co-treated with 4-(5-benzo(1,3)dioxol-5-yl-4-pyridin-2-yl-1H-imidazol-2-yl)benzamide] results in decreased expression of C2ORF68 mRNA (PMID 27188386)
- [NOG protein co-treated with Valproic Acid co-treated with the compound co-treated with 4-(5-benzo(1,3)dioxol-5-yl-4-pyridin-2-yl-1H-imidazol-2-yl)benzamide] results in decreased expression of C2ORF68 mRNA (PMID 27188386)
- [NOG protein co-treated with Phenylmercuric Acetate co-treated with the compound co-treated with 4-(5-benzo(1,3)dioxol-5-yl-4-pyridin-2-yl-1H-imidazol-2-yl)benzamide] results in decreased expression of C2ORF80 mRNA (PMID 27188386)
- [NOG protein co-treated with Valproic Acid co-treated with the compound co-treated with 4-(5-benzo(1,3)dioxol-5-yl-4-pyridin-2-yl-1H-imidazol-2-yl)benzamide] results in increased expression of C2ORF80 mRNA (PMID 27188386)
- [NOG protein co-treated with Valproic Acid co-treated with the compound co-treated with 4-(5-benzo(1,3)dioxol-5-yl-4-pyridin-2-yl-1H-imidazol-2-yl)benzamide] results in decreased expression of C2ORF92 mRNA (PMID 27188386)
- [NOG protein co-treated with entinostat co-treated with the compound co-treated with 4-(5-benzo(1,3)dioxol-5-yl-4-pyridin-2-yl-1H-imidazol-2-yl)benzamide] results in increased expression of C3 mRNA (PMID 27188386)
- [NOG protein co-treated with Panobinostat co-treated with the compound co-treated with 4-(5-benzo(1,3)dioxol-5-yl-4-pyridin-2-yl-1H-imidazol-2-yl)benzamide] results in decreased expression of C3ORF33 mRNA (PMID 27188386)
- [NOG protein co-treated with trichostatin A co-treated with the compound co-treated with 4-(5-benzo(1,3)dioxol-5-yl-4-pyridin-2-yl-1H-imidazol-2-yl)benzamide] results in decreased expression of C3ORF38 mRNA (PMID 27188386)
- [NOG protein co-treated with Valproic Acid co-treated with the compound co-treated with 4-(5-benzo(1,3)dioxol-5-yl-4-pyridin-2-yl-1H-imidazol-2-yl)benzamide] results in decreased expression of C3ORF38 mRNA (PMID 27188386)
- [NOG protein co-treated with entinostat co-treated with the compound co-treated with 4-(5-benzo(1,3)dioxol-5-yl-4-pyridin-2-yl-1H-imidazol-2-yl)benzamide] results in increased expression of C3ORF52 mRNA (PMID 27188386)

Compound: dorsomorphin (MeSH C516138)
